Organism: Schizosaccharomyces pombe (strain 972 / ATCC 24843) (Fission yeast)

Member: Probable gluconokinase, gene SPAC4G9.12, UniProt Q10242, EC 2.7.1.12
  D-gluconate + ATP = 6-phospho-D-gluconate + ADP + H(+) [RHEA:19433]

Pathway: D-gluconate degradation (carbohydrate acid metabolism) in Schizosaccharomyces pombe (strain 972 / ATCC 24843) (Fission yeast).
